Text mining of the figure suggests these Homo sapiens genes: FABP5, ALB, LY6G6C, ARHGDIA, F13B, MBL2, IGKC, AMY2B, JCHAIN, HBM, NPB, PLEKHG6, IGHA2, ZNF491, MUC7, BPIFA2, GKN1

Caption: Network analysis of whole saliva (WS) differentially expressed proteins obtained from T1 versus T0 comparison in odor group using Ingenuity Pathway Analysis (IPA) software. The network shows proteins interactions in the context of “Humoral Immune response and Inflammatory response” along with corresponding protein-to-protein direct (solid line) or indirect (dashed line) interactions based on published literature information. IGHA1/IGHA2, Immunoglobulin (Ig) α chain C, Iso 1, 2; PIGR, Polymeric immunoglobulin receptor; IGKC, Ig κ chain C region; SERPINB1, Leukocyte elastase inhibitor; ALB, serum albumin; JCHAIN, Immunoglobulin J chain; ARHGDIA, Rho GDP-dissociation inhibitor 1; AMY1A/1B, α-amylase, 1A/1B; FABP5, Fatty acid-binding protein, epidermal; PEBP1, Phosphatidylethanolamine-binding protein 1; Pkc, Protein kinase C; NFkB, Nuclear factor NF-kappa-B; Akt, RAC-serine/threonine-protein kinases; NPB, Neuropeptide B; GKN1, Gastrokine-1; PLEKHG6, Pleckstrin homology domain-containing family G member 6; MUC7, Mucin-7; BPIFA2, BPI fold-containing family A member 2; ZNF491, Zinc finger protein 491; HBM, Hemoglobin subunit mu; MBL2, Mannose-binding protein C; LY6G6C, Lymphocyte antigen 6 complex locus protein G6c; Fcrn, IgG receptor FcRn large subunit p51; F13B, Coagulation factor XIII B chain; PI3K, Phosphatidylinositol 3-kinase.
Paper: Salivary Proteome Changes in Response to Acute Psychological Stress Due to an Oral Exam Simulation in University Students: Effect of an Olfactory Stimulus. Lorenzo Zallocco, et al. Int J Mol Sci. 2021 May;22(9):4295. PMC8122612, F4
Pathway figure: Salivary Proteome Changes in Response to Acute Psychological Stress Due to an Oral Exam Simulation in University Students: Effect of an Olfactory Stimulus
